# Pericentrin complex
Organism: Mus musculus
Source: CORUM 5.0

Subunits:
- Ift20
- Ift57
- Ift88
- Pcnt
- Pkd2